LSD1 complex

Organism: Homo sapiens

Subunits
Lysine-specific histone demethylase 1A (KDM1A, UniProt O60341), EC 1.-.-.-. Histone demethylase that demethylates both 'Lys-4' (H3K4me) and 'Lys-9' (H3K9me) of histone H3, thereby acting as a coactivator or a corepressor, depending on the context. Acts by oxidizing the substrate by FAD to generate the corresponding imine that is subsequently hydrolyzed. Acts as a corepressor by mediating demethylation of H3K4me, a specific tag for epigenetic transcriptional activation. Demethylates both mono- (H3K4me1) and di-methylated (H3K4me2) H3K4me. May play a role in the repression of neuronal genes. Alone, it is unable to demethylate H3K4me on nucleosomes and requires the presence of RCOR1/CoREST to achieve such activity. Also acts as a coactivator of androgen receptor (ANDR)-dependent transcription, by being recruited to ANDR target genes and mediating demethylation of H3K9me, a specific tag for epigenetic transcriptional repression. The presence of PRKCB in ANDR-containing complexes, which mediates phosphorylation of 'Thr- 6' of histone H3 (H3T6ph), a specific tag that prevents demethylation H3K4me, prevents H3K4me demethylase activity of KDM1A. Demethylates di-methylated 'Lys-370' of p53/TP53 which prevents interaction of p53/TP53 with TP53BP1 and represses p53/TP53-mediated transcriptional activation. Demethylates and stabilizes the DNA methylase DNMT1. Required for gastrulation during embryogenesis
C-terminal-binding protein 1 (CTBP1, UniProt Q13363), EC 1.1.1.-. Involved in controlling the equilibrium between tubular and stacked structures in the Golgi complex. Functions in brown adipose tissue (BAT) differentiation. Corepressor targeting diverse transcription regulators such as GLIS2. Has dehydrogenase activity
Histone deacetylase 1 (HDAC1, UniProt Q13547), EC 3.5.1.98. Responsible for the deacetylation of lysine residues on the N-terminal part of the core histones (H2A, H2B, H3 and H4). Histone deacetylation gives a tag for epigenetic repression and plays an important role in transcriptional regulation, cell cycle progression and developmental events. Histone deacetylases act via the formation of large multiprotein complexes. Deacetylates SP proteins, SP1 and SP3, and regulates their function. Component of the BRG1-RB1-HDAC1 complex, which negatively regulates the CREST-mediated transcription in resting neurons. Upon calcium stimulation, HDAC1 is released from the complex and CREBBP is recruited, which facilitates transcriptional activation. Deacetylates TSHZ3 and regulates its transcriptional repressor activity. Deacetylates 'Lys-310' in RELA and thereby inhibits the transcriptional activity of NF-kappa-B. Deacetylates NR1D2 and abrogates the effect of KAT5-mediated relieving of NR1D2 transcription repression activity. Component of a RCOR/GFI/KDM1A/HDAC complex that suppresses, via histone deacetylase (HDAC) recruitment, a number of genes implicated in multilineage blood cell development. Involved in CIART-mediated transcriptional repression of the circadian transcriptional activator: CLOCK-ARNTL/BMAL1 heterodimer. Required for the transcriptional repression of circadian target genes, such as PER1, mediated by the large PER complex or CRY1 through histone deacetylation.
High mobility group protein 20A (HMG20A, UniProt Q9NP66). Plays a role in neuronal differentiation as chromatin-associated protein. Acts as inhibitor of HMG20B. Overcomes the repressive effects of the neuronal silencer REST and induces the activation of neuronal-specific genes. Involved in the recruitment of the histone methyltransferase KMT2A/MLL1 and consequent increased methylation of histone H3 lysine 4 (By similarity).
SWI/SNF-related matrix-associated actin-dependent regulator of chromatin subfamily E member 1-related (HMG20B, UniProt Q9P0W2). Required for correct progression through G2 phase of the cell cycle and entry into mitosis. Required for RCOR1/CoREST mediated repression of neuronal specific gene promoters.
Heat shock 70 kDa protein 1A/1B (HSPA1A, UniProt P08107). In cooperation with other chaperones, Hsp70s stabilize preexistent proteins against aggregation and mediate the folding of newly translated polypeptides in the cytosol as well as within organelles. These chaperones participate in all these processes through their ability to recognize nonnative conformations of other proteins. They bind extended peptide segments with a net hydrophobic character exposed by polypeptides during translation and membrane translocation, or following stress-induced damage. In case of rotavirus A infection, serves as a post-attachment receptor for the virus to facilitate entry into the cell
PHD finger protein 21A (PHF21A, UniProt Q96BD5). Component of the BHC complex, a corepressor complex that represses transcription of neuron-specific genes in non-neuronal cells. The BHC complex is recruited at RE1/NRSE sites by REST and acts by deacetylating and demethylating specific sites on histones, thereby acting as a chromatin modifier. In the BHC complex, it may act as a scaffold. Inhibits KDM1A-mediated demethylation of 'Lys-4' of histone H3 in vitro, suggesting a role in demethylation regulation.
PHD finger protein 21B (PHF21B, UniProt Q96EK2)
REST corepressor 1 (RCOR1, UniProt Q9UKL0). Essential component of the BHC complex, a corepressor complex that represses transcription of neuron-specific genes in non-neuronal cells. The BHC complex is recruited at RE1/NRSE sites by REST and acts by deacetylating and demethylating specific sites on histones, thereby acting as a chromatin modifier. In the BHC complex, it serves as a molecular beacon for the recruitment of molecular machinery, including MeCP2 and SUV39H1, that imposes silencing across a chromosomal interval. Plays a central role in demethylation of Lys-4 of histone H3 by promoting demethylase activity of KDM1A on core histones and nucleosomal substrates. It also protects KDM1A from the proteasome. Component of a RCOR/GFI/KDM1A/HDAC complex that suppresses, via histone deacetylase (HDAC) recruitment, a number of genes implicated in multilineage blood cell development and controls hematopoietic differentiation.
REST corepressor 3 (RCOR3, UniProt Q9P2K3). May act as a component of a corepressor complex that represses transcription.
Ras-responsive element-binding protein 1 (RREB1, UniProt Q92766). Transcription factor that binds specifically to the RAS- responsive elements (RRE) of gene promoters. May be involved in Ras/Raf-mediated cell differentiation by enhancing calcitonin expression. Represses the angiotensinogen gene. Negatively regulates the transcriptional activity of AR. Potentiates the transcriptional activity of NEUROD1
Zinc finger MYM-type protein 2 (ZMYM2, UniProt Q9UBW7). May function as a transcription factor.
Zinc finger protein 217 (ZNF217, UniProt O75362). Binds to the promoters of target genes and functions as repressor. Promotes cell proliferation and antagonizes cell death. Promotes phosphorylation of AKT1 at 'Ser-473'.